A compound

Properties:
Formula: C41H66O12
Exact mass: 750.4554
Mol weight: 750.95

Classification:
Phytochemical compounds > Terpenoids > Triterpenoids (C30) > Oleananes

This compound is alpha-Hederin.
KEGG compound C08954

Cross-references:
CAS: 27013-91-8
PubChem: 11146
ChEBI: 69370
KNApSAcK: C00003528
J-GLOBAL: J17.197B
